Automatic matches of the figure's words to Homo sapiens gene names (unchecked): SP110, IDH2, CHCHD10
Automatic matches of the figure's words to Mus musculus gene names (unchecked): Rn, Sp110, Idh2, Chchd10

Caption: a The networks for the GSH-mediated detoxification pathway in WT colon tissues. b The networks for the GSH-mediated detoxification pathway in IDH2-KO colon tissues. c A merged network of upstream regulators linked to the GSH-mediated detoxification pathway. d The key TCA cycle metabolites in the plasma of mice to validate the IDH2-KO-mediated metabolic shift. e The suppression of SIRT3 protein expression in response to the fructose treatment in hepatocytes. f, g The inhibition of mitochondrial IDH2 activity (f) with unchanged cytosolic IDH1 activity (g) by fructose treatment in hepatocytes. h The increase in acetylation of IDH2 in response to fructose treatment in hepatocytes. i The unchanged IDH2 protein expression by the fructose treatment in hepatocytes. j The GSH depletion induced by fructose, measured by the ratio of GSSG to GSH. k The NADPH depletion induced by fructose, measured by the ratio of NADPH to NADP⁺. l The unchanged GR activity by fructose treatment in hepatocytes. The data are presented as mean ± s.e.m. (n = 3–6 per group). A P value of 0.05 or less was considered statistically significant; *P < 0.05, **P < 0.01. GR GSH reductase. GSH glutathione, GSSG oxidized glutathione, GR glutathione reductase, IDH1 isocitrate dehydrogenase 1, IDH2 isocitrate dehydrogenase 2, KO knockout, NADP⁺ oxidized nicotinamide adenine dinucleotide phosphate, NADPH nicotinamide adenine dinucleotide phosphate, PhIP 2-amino-1-methyl-6-phenylimidazo(4,5-b)pyridine, SIRT3 sirtuin 3, TCA tricarboxylic acid, WT wild type
Paper: SIRT3–IDH2 axis is a target of dietary fructose: implication of IDH2 as a key player in dietary carcinogen toxicity in mice colon. Jeong Hoon Pan, et al. Exp Mol Med. 2025 Nov;57(11). PMC12686511, F6
Pathway figure: IDH2 deletion and fructose-mediated suppression of the SIRT3–IDH2 axis disrupt GSH-mediated detoxification and redox homeostasis
